G cgb00625 in Corynebacterium glutamicum ATCC 13032
Subsystem of iCBG21FR (BioModels MODEL2102050001), a genome-scale metabolic model of Corynebacterium glutamicum ATCC 13032. It holds 17 reactions and 12 genes.

reaction | equation | compartment | EC | gene rule | PMID
ABUTD: Aminobutyraldehyde dehydrogenase | 4-Aminobutanal + H2O + NAD+ -> 4-Aminobutanoate + NADH + 2 H+ | cytosol | 1.2.1.3, 1.2.1.-, 1.2.1.19 | lcl_NC_006958_1_prot_WP_011013661_1_441 or lcl_NC_006958_1_prot_WP_011013720_1_527 or lcl_NC_006958_1_prot_WP_011015295_1_2545 | -
ALDD1: Aldehyde dehydrogenase  formaldehyde  NAD | NAD+ + H2O + Formaldehyde -> NADH + 2 H+ + Formate | cytosol | 1.2.1.46 | lcl_NC_006958_1_prot_WP_003863269_1_315 or lcl_NC_006958_1_prot_WP_011013571_1_326 or lcl_NC_006958_1_prot_WP_011013720_1_527 or lcl_NC_006958_1_prot_WP_011015295_1_2545 | -
ALDD3: Aldehyde dehydrogenase  propanal  NAD | H2O + NAD+ + Propanal -> NADH + Propionate (n-C3:0) + 2 H+ | cytosol | - | lcl_NC_006958_1_prot_WP_011013720_1_527 or lcl_NC_006958_1_prot_WP_011015295_1_2545 | -
ALDD31_1: Aldehyde dehydrogenase  aminoacetaldehyde  NAD | Aminoacetaldehyde + NAD+ + H2O -> NADH + H+ + Glycine | cytosol | - | lcl_NC_006958_1_prot_WP_011013720_1_527 or lcl_NC_006958_1_prot_WP_011015295_1_2545 | -
ALDD4: Aldehyde dehydrogenase (butanal, NAD) | H2O + NAD+ + Butanal -> NADH + 2 H+ + Butyrate (n-C4:0) | cytosol | - | lcl_NC_006958_1_prot_WP_011013720_1_527 or lcl_NC_006958_1_prot_WP_011015295_1_2545 | -
ALDD6: Aldehyde dehydrogenase  hexanal  NAD | NAD+ + H2O + Hexanal -> NADH + 2 H+ + Hexanoate (n-C6:0) | cytosol | 1.2.1.5, 1.2.1.36, 1.2.1.3, 1.2.1.48 | lcl_NC_006958_1_prot_WP_011013720_1_527 or lcl_NC_006958_1_prot_WP_011015295_1_2545 | -
BETALDHx: Betaine-aldehyde dehydrogenase | NAD+ + H2O + Betaine aldehyde -> NADH + 2 H+ + Glycine betaine | cytosol | 1.2.1.8 | lcl_NC_006958_1_prot_WP_011013720_1_527 | -
BETALDHy: Betaine-aldehyde dehydrogenase | H2O + Betaine aldehyde + NADP+ -> 2 H+ + NADPH + Glycine betaine | cytosol | 1.2.1.8 | lcl_NC_006958_1_prot_WP_011013720_1_527 | -
GCALDD: Glycolaldehyde dehydrogenase | Glycolaldehyde + H2O + NAD+ -> NADH + 2 H+ + Glycolate | cytosol | 1.2.1.21 | lcl_NC_006958_1_prot_WP_011013720_1_527 or lcl_NC_006958_1_prot_WP_011015295_1_2545 | -
GLXO1: Glyoxylate oxidase | Glyoxylate + H2O + NAD+ -> NADH + 2 H+ + Oxalate | cytosol | - | lcl_NC_006958_1_prot_WP_011013720_1_527 or lcl_NC_006958_1_prot_WP_011015295_1_2545 or lcl_NC_006958_1_prot_WP_011015386_1_2669 | -
GLYALDDr: D-Glyceraldehyde dehydrogenase | D-Glyceraldehyde + NAD+ + H2O -> (R)-Glycerate + NADH + 2 H+ | cytosol | 1.2.1.3 | lcl_NC_006958_1_prot_WP_011013720_1_527 or lcl_NC_006958_1_prot_WP_011015295_1_2545 or lcl_NC_006958_1_prot_WP_011015386_1_2669 | -
LCADi: Lactaldehyde dehydrogenase | L-Lactaldehyde + NAD+ + H2O -> NADH + 2 H+ + L-Lactate | cytosol | 1.2.1.22 | lcl_NC_006958_1_prot_WP_011013720_1_527 or lcl_NC_006958_1_prot_WP_011015295_1_2545 or lcl_NC_006958_1_prot_WP_011015386_1_2669 | -
SSALy: Succinate-semialdehyde dehydrogenase (NADP) | H2O + NADP+ + Succinic semialdehyde -> Succinate + 2 H+ + NADPH | cytosol | 1.2.1.79, 1.2.1.16 | lcl_NC_006958_1_prot_WP_011013348_1_51 or lcl_NC_006958_1_prot_WP_011013720_1_527 or lcl_NC_006958_1_prot_WP_011015326_1_2588 | -
ALCD2ir: Alcohol dehydrogenase  reverse rxn  acetaldehyde   ethanol | NADH + Acetaldehyde + H+ -> NAD+ + Ethanol | cytosol | 1.1.1.1, 1.1.1.71 | lcl_NC_006958_1_prot_WP_011014164_1_1124 or lcl_NC_006958_1_prot_WP_011015397_1_2680 | -
ALCD2x: Alcohol dehydrogenase (ethanol) | Ethanol + NAD+ <-> NADH + H+ + Acetaldehyde | cytosol | 1.1.1.1, 1.1.1.71 | lcl_NC_006958_1_prot_WP_011014164_1_1124 or lcl_NC_006958_1_prot_WP_011015397_1_2680 or lcl_NC_006958_1_prot_WP_011015597_1_2920 | -
ALDD2x: Aldehyde dehydrogenase (acetaldehyde, NAD) | NAD+ + H2O + Acetaldehyde -> NADH + Acetate + 2 H+ | cytosol | 1.2.1.5, 1.2.1.3 | lcl_NC_006958_1_prot_WP_011013720_1_527 or lcl_NC_006958_1_prot_WP_011015295_1_2545 or lcl_NC_006958_1_prot_WP_011015386_1_2669 or lcl_NC_006958_1_prot_WP_011265946_1_2345 | -
ALDD2y: Aldehyde dehydrogenase (acetaldehyde, NADP) | H2O + Acetaldehyde + NADP+ -> Acetate + NADPH + 2 H+ | cytosol | 1.2.1.5, 1.2.1.4, 1.2.1.- | lcl_NC_006958_1_prot_WP_011013720_1_527 or lcl_NC_006958_1_prot_WP_011015386_1_2669 | -

Genes: lcl_NC_006958_1_prot_WP_011013661_1_441, lcl_NC_006958_1_prot_WP_011013720_1_527, lcl_NC_006958_1_prot_WP_011015295_1_2545, lcl_NC_006958_1_prot_WP_011014164_1_1124, lcl_NC_006958_1_prot_WP_011015397_1_2680, lcl_NC_006958_1_prot_WP_011015597_1_2920, lcl_NC_006958_1_prot_WP_003863269_1_315, lcl_NC_006958_1_prot_WP_011013571_1_326, lcl_NC_006958_1_prot_WP_011015386_1_2669, lcl_NC_006958_1_prot_WP_011265946_1_2345, lcl_NC_006958_1_prot_WP_011013348_1_51, lcl_NC_006958_1_prot_WP_011015326_1_2588